CTP biosynthesis via salvage pathway in Yersinia pestis bv. Antiqua (strain Angola)

Class: Pyrimidine metabolism

Sub-pathway: CTP from cytidine
Step 1 of 3: Uridine kinase, gene udk (YpAngola_A3195), UniProt A9R2M5, EC 2.7.1.48
  uridine + ATP = UMP + ADP + H(+) [RHEA:16825]
  cytidine + ATP = CMP + ADP + H(+) [RHEA:24674]
  Location: Cytoplasm
  Evidence for the pathway: by sequence model
